SahR regulon
Rhizobium leguminosarum bv. viciae 3841, RegPrecise 3

Biological process: Methionine metabolism
Effector: S-adenosylhomocysteine
Regulator family: ArsR
Regulator locus tag: RL3332
Regulog: SahR - Rhizobiales
Regulator type: Transcription factor
Regulation mode: repressor
Size: 5 genes in 4 operons
Method: comparative genomics reconstruction; positions are relative to the first gene's start codon

Regulated operons:
Operon sahR-metF
  Site: ACATAAAGATATCTTTATGT at -36 (score 6.9)
  sahR (RL3332): Transcriptional regulator of methionine metabolism, ArsR family
  metF (RL3331): 5,10-methylenetetrahydrofolate reductase (EC 1.5.1.20)
Operon ahcY
  Site: ATATAAAGACTTCTTTATAT at -133 (score 6.3)
  ahcY (RL0031): Adenosylhomocysteinase (EC 3.3.1.1)
Operon metK
  Site: ATATAAAGATATATTTATGT at -94 (score 6.6)
  metK (RL0389): S-adenosylmethionine synthetase (EC 2.5.1.6)
Operon metH
  Site: ACATAAAGATATCTTTATGT at -123 (score 6.9)
  metH (RL3362): 5-methyltetrahydrofolate--homocysteine methyltransferase (EC 2.1.1.13)
